Pathway figure: Model for DAXX-mediated induction of tumorigenesis
Paper: Transcriptional Repressor DAXX Promotes Prostate Cancer Tumorigenicity via Suppression of Autophagy. Lorena A. Puto, et al. J Biol Chem. 2015 Jun 19;290(25):15406-15420. PMC4505457, FIGURE 10
Automatic matches of the figure's words to Homo sapiens gene names (unchecked): DAXX, ULK1, DAPK1, DAPK3

Caption: Model for DAXX-mediated induction of tumorigenesis. A, synopsis of experimental results outlines the effect of DAXX on subcutaneous tumor growth, emphasizing key autophagy effectors in the process. Green arrow, increased gene expression; red arrow, decreased gene expression. B, a mechanistic model of DAXX function in cancer. The dashed arrow on the left summarizes the overall effect of DAXX on tumorigenesis, whereas mechanistic details are depicted with solid lines. DAXX suppresses expression of DAPKs () and ULK1 (this investigation). ULK1 is the most upstream element in the autophagy pathway, without which phosphorylation-dependent activation of DAPK3 and Beclin1 and, ultimately, autophagy cannot proceed. DAXX may affect several components of the autophagy machinery simultaneously or sequentially, with the end result being increased tumorigenesis.
